Relations of Homo sapiens ecgoninium methyl ester(1+) in Recon X, through Pathway Commons
The pairs below are inferred automatically from reactions and complexes. Any citations are for those, not for the pair itself.

ecgoninium methyl ester(1+) is produced from cocaine(1+) [PMID 9169443].
ecgoninium methyl ester(1+) is used to produce ecgonine [PMID 8063807]; methanol [PMID 8063807].